# Sodium/potassium-transporting ATPase subunit alpha-1 (gene ATP1A1, UniProt Q08DA1, BMDBP00145)

Organism: Bos taurus
Type: enzyme
EC: 7.2.2.13
General function: Inorganic ion transport and metabolism
Specific function: This is the catalytic component of the active enzyme, which catalyzes the hydrolysis of ATP coupled with the exchange of sodium and potassium ions across the plasma membrane. This action creates the electrochemical gradient of sodium and potassium ions, providing the energy for active transport of various nutrients.

## Associated metabolites
Magnesium; Potassium; Sodium; ADP; Phosphate

## Pathways
Gastric Acid Production (SMP0119381); Kidney Function (SMP0119376); Lactose Degradation (SMP0087253); Trehalose Degradation (SMP0087263)